MNXR177497: RXN-9555.c

Reaction: (11Z)-octadecenoate + ACP = a cis-vaccenoyl-[acp] + H2O
Not balanced or not checked.
Compounds:
- (11Z)-octadecenoate (MNXM1372019; chebi:30827), C18H33O2, charge -1, SMILES CCCCCC/C=C\CCCCCCCCCC(=O)[O-]
- ACP (MNXM740696; seedM:cpd11493)
- a cis-vaccenoyl-[acp] (MNXM726717; metacycM:Cis-vaccenoyl-ACPs), C32H57N3O9PS*2, charge -1, SMILES [*]N[C@@H](COP(=O)([O-])OCC(C)(C)[C@@H](O)C(=O)NCCC(=O)NCCSC(=O)CCCCCCCCC/C=C\CCCCCC)C([*])=O
- H2O (WATER; mnx:WATER), H2O, charge 0, SMILES [H]O[H]
EC numbers: 3.1.2.14 (oleoyl-[acyl-carrier-protein] hydrolase)

The same reaction in each source database:
- ModelSEED rxn25660 (RXN-9555.c): H2O + Cis-vaccenoyl-ACPs = H+ + ACP + (Z)-11-octadecenoic acid
- ModelSEED rxn28487 (RXN-9555.d): H2O + Cis-vaccenoyl-ACPs = H+ + ACP + (Z)-11-octadecenoic acid
- ModelSEED rxn38498 (RXN-9555.n): H2O + Cis-vaccenoyl-ACPs = H+ + ACP + (Z)-11-octadecenoic acid
